MNXR150809: reaction in the MetaNetX namespace

Reaction: paspalicine + H(+) + O2 + NADPH = paspalinine + NADP(+) + H2O
Mass and charge balanced.
Compounds:
- paspalicine (MNXM1100334; chebi:181382), C27H31NO3, charge 0, SMILES CC1(C)O[C@@]23CC[C@@]4(C)[C@@H](CC[C@H]5CC6=C(NC7=C6C=CC=C7)[C@@]54C)C2=CC(=O)[C@@H]1O3
- H(+) (MNXM1; mnx:PROTON), H, charge 1, SMILES [H+]
- O2 (MNXM735438; chebi:15379), O2, charge 0, SMILES O=O
- NADPH (MNXM738702; chebi:57783), C21H26N7O17P3, charge -4, SMILES NC(=O)C1=CN([C@@H]2O[C@H](COP(=O)([O-])OP(=O)([O-])OC[C@H]3O[C@@H](N4C=NC5=C4N=CN=C5N)[C@H](OP(=O)([O-])[O-])[C@@H]3O)[C@@H](O)[C@H]2O)C=CC1
- paspalinine (MNXM1100335; chebi:138862), C27H31NO4, charge 0, SMILES CC1(C)O[C@@]23CC[C@@]4(C)[C@@](O)(CC[C@H]5CC6=C(NC7=CC=CC=C76)[C@@]54C)C2=CC(=O)[C@@H]1O3
- NADP(+) (MNXM5; chebi:58349), C21H25N7O17P3, charge -3, SMILES NC(=O)C1=CC=C[N+]([C@@H]2O[C@H](COP(=O)([O-])OP(=O)([O-])OC[C@H]3O[C@@H](N4C=NC5=C4N=CN=C5N)[C@H](OP(=O)([O-])[O-])[C@@H]3O)[C@@H](O)[C@H]2O)=C1
- H2O (WATER; mnx:WATER), H2O, charge 0, SMILES [H]O[H]
EC numbers: 1.14.13.-

The same reaction in each source database:
- KEGG R10362: Paspalicine + Oxygen + NADPH + H+ <=> Paspalinine + NADP+ + H2O
- ModelSEED rxn40183: NADPH + O2 + H+ + Paspalicine = H2O + NADP + Paspalinine
